Pathway figure: Cascades of the coagulation system
Paper: Aberrant coagulation causes a hyper-inflammatory response in severe influenza pneumonia. Yan Yang, et al. Cell Mol Immunol. 2016 Jul;13(4):432-442. PMC4947825, F1
Candidate Homo sapiens genes, from OCR of the figure and alias matching: TF, VWF, TFPI, PLG, PC

Caption: Cascades of the coagulation system. (a) Resting ECs provide natural anticoagulants (TM, AT and TFPI and ADPase) to inhibit coagulation and keep platelet activation and the coagulation cascade in check. (b) Coagulation is typically initiated by an injury to the vascular ECs, which results in the exposure of TF and collagen from the sub-endothelial tissue to the blood and the release of vWF. (c) Platelets are activated when they are exposed to TF, collagen and vWF. Activated platelets release a number of mediators, such as ADP and vWF stores within their granules, leading to further platelet recruitment, activation, aggregation and plug formation, which is a process termed primary hemostasis. (d) The interaction between TF and factor VII initiates the extrinsic pathway. (e) The exposure of collagen to blood starts the intrinsic pathway. (f) Both the extrinsic and intrinsic pathways result in the initiation of a common pathway, which contains the cascades involved in the production of activated Factor X and thrombin and the formation of fibrin strands. (g) Fibrin strands strengthen the platelet plug and lead to the formation of a stable platelet–fibrin clot. This process is termed secondary hemostasis. (h) Kallikrein, uPA or tPA activate plasminogen to plasmin, which then degrades and reabsorbs the polymerized fibrin strands. It is the eventual process of fibrinolysis that heals wounds. AT, antithrombin; ECs, endothelial cells; TF, tissue factor; TFPI, tissue factor pathway inhibitors; TM, thrombomodulin; tPA, tissue plasminogen activator; uPA, urokinase plasminogen activator; vWF, von Willebrand factor.
